Protein complexes predicted from mass spectrometry experiments, hu.MAP 3.0, confidence level 1 of 6 (1 is the highest)
Organism: Homo sapiens

Complex 01200.1: INTS6L, NABP2, INIP
Complex 01201.1: CAVIN1, MYOF
Complex 01202.1: HPN, IFNLR1, TMEM18
Complex 01203.1: AQR, CDC40, BUD31, KIAA1143, CRNKL1
Complex 01204.1: DIXDC1, CCSER1, NDEL1, CCSER2, NDE1
Complex 01205.1: ABAT, ARMH1
Complex 01206.1: ZNF3, PRKCI
Complex 01207.1: MRPS21, E4F1, TRMT10B, MRPS23
Complex 01208.1: DPPA5, FAM110B
Complex 01209.1: ACADS, SEC22C
Complex 01210.1: PWP2, XRN1
Complex 01211.1: RGS5, GNLY, NPEPPS, EPDR1
Complex 01212.1: RSRC1, CWC25
Complex 01213.1: H1-5, IFI16, SND1, H2BC13
Complex 01214.1: DLK2, ZDHHC18
Complex 01215.1: CRYBA4, EML5
Complex 01216.1: VASP, ENAH, WBP2, EVL
Complex 01217.1: SRP19, SRP9, SRP54
Complex 01218.1: CCDC69, TOP3A, RMI2, RMI1
Complex 01219.1: PNMA6A, ZCCHC12, PNMA1
Complex 01220.1: DNAJC14, C3orf18
Complex 01221.1: C19orf38, ALKBH7, PLAAT1
Complex 01222.1: FAM193A, SYCE1, GOLGA1, CCDC88C
Complex 01223.1: RAB3A, RAB3C
Complex 01224.1: CNBP, TRIM56
Complex 01225.1: AKR1C3, AKR1D1, AKR1C2, AKR1C1
Complex 01226.1: NFIB, NFIC, NFIA, NFIX
Complex 01227.1: CD80, DPH6
Complex 01228.1: MAOA, MIEF1
Complex 01229.1: FABP3, ZNF658
Complex 01230.1: F11, TMPRSS6
Complex 01231.1: TPM1, CROCC
Complex 01232.1: SKIC3, RPS27L, SKIC8
Complex 01233.1: FADS1, UQCC2, UQCC1
Complex 01234.1: DEGS1, ARLN
Complex 01235.1: ZNF24, ZKSCAN1, MZF1, ZSCAN18, ZNF396
Complex 01236.1: TP53, CUL7, CCDC183, ZNF841, CUL9, UBE2F, MRI1
Complex 01237.1: SGO1, WDR20
Complex 01238.1: FSAF1, RP9
Complex 01239.1: PTPDC1, ARL2, CFAP36
